Protein Alkylation leading to Liver Fibrosis (part 2 of 2)

How well characterised is the AOP?
The adverse outcome is well understood qualitatively, but quantitative data are lacking.
How well are the initiating and other key events causally linked to the outcome?
The relationships between each key event and adverse outcome are well established.
What are the limitations in the evidence in support of the AOP?
This AOP description is plausible and consistent with existing literature in describing the association between AO and MIE across different levels of biological organisation. Animal studies are mainly focused on the AO and do not describe mechanistic sequences in detail. Due to the pathogenic complexity of liver fibrosis involving many different cells there is currently no suitable cell model available to mimic and further explore the sequence of events, especially in quantitative terms.
Prestigiacomo et al.[194] generated a cell system containing the three key players of liver fibrosis (hepatocytes, Kupffer cells and hepatic stellate cells) to assess the response to fibrogenic compounds and they could recapitulate in vitro the KEs leading to liver fibrosis, as described in this AOP.
Is the AOP specific to certain tissues, life stages / age classes?
The complex mechanism of fibrogenesis does not only affect a single organ, but causes a systemic response which equally damages other organs and tissues. The described findings in liver fibrosis parallel those in studies of fibrogenesis in other organs; everywhere are the same kind of cells and soluble factors involved [166][124][2]. For example the reference compound CCl4 equally affects lymphoid organs, lungs and kidneys [4]. Fibrosis may affect lung, kidney, heart and blood vessels, eye, skin, pancreas, intestine, brain and bone marrow. Multi-organ fibrosis occurs due to mechanical injury or can be drug- or radiation-induced [186][137][187][188]. As many fibrogenic pathways are conserved across tissues, recent findings in the liver could be extended to studies of fibrosis in the lungs, the kidneys, the heart and other organs.
Are the initiating and key events expected to be conserved across taxa?
Findings also suggest common conserved pathways across different species which initiate and significantly modulate the progression of liver fibrosis [189] [190][191][192][193].
Acknowledgements
I want to thank Clemens Wittwehr for his repeated and patient editing assistance, as well as Steve Edwards for his prompt availability whenever a technical problem occurred.

References:
- ↑ 1.0 1.1 1.2 1.3 1.4 1.5 1.6 1.7 1.8 Lee, U.E. and S.L. Friedman (2011), Mechanisms of Hepatic Fibrogenesis, Best Pract ResClin Gastroenterol, vol. 25, no. 2, pp. 195-206.
- ↑ 2.0 2.1 2.2 2.3 Friedman, S.L (2010), Evolving challenges in hepatic fibrosis, Nat. Rev. Gastroenterol. Hepatol, vol. 7, no. 8, pp. 425–436.
- ↑ 3.0 3.1 3.2 Friedman, S.L. (2008), Mechanisms of Hepatic Fibrogenesis, Gastroenterology, vol. 134, no. 6, pp. 1655–1669.
- ↑ 4.0 4.1 4.2 4.3 4.4 4.5 4.6 Kisseleva T and Brenner DA, (2008), Mechanisms of Fibrogenesis, Exp Biol Med, vol. 233,no. 2, pp. 109-122.
- ↑ Bataller, R. et al. (2003), NADPH oxidase signal transduces angiotensin II in hepatic stellate cells and is critical in hepatic fibrosis, J Clin Invest, vol. 112, no.9, pp. 1383-1894.
- ↑ EPA, (2010),Toxicological review of Carbon Tetrachloride (CAS No. 56-23-5). EPA/635/R-08/005F available at:http://cfpub.epa.gov/ncea/iris/iris_documents/documents/toxreviews/0020tr.pdf (accessed on 24 October 2015).
- ↑ Basu, S. (2003), Carbon tetrachloride-induced lipid peroxidation: eicosanoid formation and their regulation by antioxidant nutrients, Toxicology, vol. 189, no. 1-2, pp. 113-127.
- ↑ Brattin, W. et al. (1985), Pathological mechanisms in carbon tetrachloride hepatotoxicity, J Free Radic Biol Med, vol. 1, no. 1, pp. 27-38.
- ↑ Calabrese, E.J. and H.M. Mehendale (1996), A review of the role of tissue repair as an adaptive strategy: why low doses are often non-toxic and why high doses can be fatal, Food Chem Toxicol, vol. 34, no. 3, pp. 301-311.
- ↑ Calabrese EJ et al., 1993,G2 subpopulation in rat liver induced into mitosis by low-level exposure to carbon tetrachloride: an adaptive response, Toxicol Appl Pharmacol;121(1):1-7.
- ↑ Clawson, G.A. (1989), Mechanisms of carbon tetrachloride hepatotoxicity, Pathol Immunopathol Res, vol. 8, no. 2, pp. 104-112.
- ↑ Dalton, S.R. et al. (2009), Carbon tetrachloride-induced liver damage in asialoglycoprotein receptor-deficient mice, Biochem Pharmacol, vol. 77, no. 7, pp. 1283-1290.
- ↑ Dalu, A. and H.M. Mehendale (1996), Efficient tissue repair underlies the resiliency of postnatally developing rats to chlordecone + CCl4 hepatotoxicity, Toxicology,vol. 111, no. 1-3, pp. 29-42.
- ↑ Feng, Y. et al. (2011), Hepatoprotective effect and its possible mechanism of Coptidis rhizoma aqueous extract on carbon tetrachloride-induced chronic liver hepatotoxicity in rats, J Ethnopharmacol, vol.138, no. 33, pp. 683-690.
- ↑ Hamdy, N. and E. El-Demerdash. (2012), New therapeutic aspect for carvedilol: antifibrotic effects of carvedilol in chronic carbon tetrachloride-induced liver damage, Toxicol Appl Pharmacol, vol. 261, no. 3, pp. 292-299.
- ↑ Jaeschke, H. et al. (2013), Models of drug-induced liver injury for evaluation of phytotherapeutics and other natural products, Food and Chemical Toxicology,vol. 55, pp. 279–289.
- ↑ Jang, J.H. et al. (2008), Reevaluation of experimental model of hepatic fibrosis induced by hepatotoxic drugs: an easy, applicable, and reproducible model, Transplantation Proceedings;, vol. 40, no. 8, pp. 2700-2703.
- ↑ Knockaert, L. et al. (2012), Carbon tetrachloride-mediated lipid peroxidation induces early mitochondrial alterations in mouse liver, Lab Invest, vol. 92, no. 3, pp. 396-410.
- ↑ Lee Kwang-Jong et al. (2004), Induction of molecular chaperones in carbon tetrachloride-treated rat liver: implications in protection against liver damage, Cell Stress Chaperones, vol. 9, no. 1, pp. 58-68.
- ↑ Leung, T.M. et al. (2008), Endothelial nitric oxide synthase is a critical factor in experimental liver fibrosis, Int J Exp Pathol, vol. 89, no. 4, pp. 241-250.
- ↑ Li, Li et al. (2012), Establishment of a standardized liver fibrosis model with different pathological stages in rats, Gastroenterol Res Pract; vol. 2012, Article ID 560345.
- ↑ Li Xiaowei et al. (2014), NMR-based metabonomic and quantitative real-time PCR in the profiling of metabolic changes in carbon tetrachloride-induced rat liver injury, J Pharm Biomed Anal, vol. 89, pp. 42-49.
- ↑ 23.0 23.1 Luckey, S.W., and D.R. Petersen (2001), Activation of Kupffer cells during the course of carbon tetrachloride-induced liver injury and fibrosis in rats, Exp Mol Pathol, vol. 71, no. 3, pp. 226-240.
- ↑ Luster, M.I. et al. (2001), Role of inflammation in chemical-induced hepatotoxicity, Toxicol Lett, vol. 120, no. 1-3, pp. 317-321.
- ↑ Luster, M.I. et al. (2000), Immunotoxicology: role of inflammation in chemical-induced hepatotoxicity, Int J Immunopharmacol, vol. 22, no. 12, pp. 1143-1147.
- ↑ Luster MI et al., 2001, Role of inflammation in chemical-induced hepatotoxicity, Toxicol Lett; 120(1-3):317-21.
- ↑ Lv, L. et al. (2012), Protective effects of lotus (Nelumbo nucifera Gaertn) germ oil against carbon tetrachloride-induced injury in mice and cultured PC-12 cells, Food Chem Toxicol, vol. 50, no. 5, pp. 1447-1453.
- ↑ 28.0 28.1 Manibusan, M.K., M. Odin and D.A. Eastmond (2007), Postulated carbon tetrachloride mode of action: a review, J Environ Sci Health C Environ Carcinog Ecotoxicol Rev, vol. 25, no. 3, pp. 185-209.
- ↑ Masuda, Y. (2006), [Learning toxicology from carbon tetrachloride-induced hepatotoxicity], Yakugaku Zasshi, vol. 126, no. 10, pp. 885-899.
- ↑ Morio, L.A. et al. (2001), Distinct roles of tumor necrosis factor-alpha and nitric oxide in acute liver injury induced by carbon tetrachloride in mice, Toxicol Appl Pharmacol, vol. 172, no. 1, pp. 44-51.
- ↑ 31.0 31.1 Nan, Y.M. et al. (2013), Activation of peroxisome proliferator activated receptor alpha ameliorates ethanol mediated liver fibrosis in mice, Lipids Health Dis, vol. 12, p.11.
- ↑ 32.0 32.1 Natajaran, S.K. et al. (2006), Oxidative stress in the development of liver cirrhosis: a comparison of two different experimental models, J Gastroenterol Hepatol, vol. 21, no. 6, pp. 947-957.
- ↑ Natsume, M et a.l, (1999), Attenuated liver fibrosis and depressed serum albumin levels in carbon tetrachloride-treated IL-6-deficient mice, J Leukoc Biol, vol. 66, no. 4, pp. 601-608.
- ↑ Neubauer K. et al. (1998), Sinusoidal intercellular adhesion molecule-1 up-regulation precedes the accumulation of leukocyte function antigen-1-positive cells and tissue necrosis in a model of carbontetrachloride-induced acute rat liver injury, Lab Invest, vol.78, no. 2, pp. 185-194.
- ↑ Nissar, A.U. et al. (2013), Effect of N-acetyl cysteine (NAC), an organosulfur compound from Allium plants, on experimentally induced hepatic prefibrogenic events in Wistar rat, Phytomedicine, vol. 20, no. 10, pp. 828-833.
- ↑ Nagano, K. et al. (2007), Inhalation carcinogenicity and chronic toxicity of carbon tetrachloride in rats and mice, Inhal Toxicol, vol 19, no. 13, pp. 1089-1103.
- ↑ Park, D.H. et al. (2004), Chronic hepatotoxicity of carbon tetrachloride in hsp-70 knock-out mice, Exp Anim, vol. 53, no. 1, pp. 27-30.
- ↑ Recknagel, R.O. (1976), Carbon tetrachloride hepatotoxicity, Pharmacol Rev, vol. 19, no. 2,pp. 145-208.
- ↑ Simeonova, P.P. et al. (2001), The role of tumor necrosis factor-alpha in liver toxicity, inflammation, and fibrosis induced by carbon tetrachloride, Toxicol Appl Pharmacol, vol. 177, no. 2, pp. 112-120.
- ↑ Tipoe, G.L. et al. (2006), Inhibitors of inducible nitric oxide (NO) synthase are more effective than an NO donor in reducing carbon-tetrachloride induced acute liver injury, Histol Histopathol, vol. 21, no. 11, pp. 1157-1165.
- ↑ Weber, L.W., M. Boll and A. Stampfl (2003), Hepatotoxicity and mechanism of action of haloalkanes: carbon tetrachloride as a toxicological model, Crit Rev Toxicol, vol. 33, no. 2, pp. 105-136.
- ↑ Zhu, W. and P.C. Fung (2000), The roles played by crucial free radicals like lipid free radicals, nitric oxide, and enzymes NOS and NADPH in CCl(4)-induced acute liver injury of mice, Free Radic Biol Med, vol. 29, no. 9, pp. 870-880.
- ↑ Auerbach, S. et al. (2008), A comparative 90 day toxicity study of allyl acetate, allyl alcohol and acrolein, Toxicology; vol. 253, no. 1-3, pp. 79–88.
- ↑ Huang, L. et al. (2008), Genes related to apoptosis predict necrosis of the liver as a phenotype observed in rats exposed to a compendium of hepatotoxicants, BMC Genomics, vol. 9: 288.
- ↑ Jung, S.A. et al. (2000), Experimental model of hepatic fibrosis following repeated periportal necrosis induced by allylalcohol, Scand J Gastroenterol, vol. 35, no. 9, pp. 969-975.
- ↑ 46.0 46.1 Kehrer, J.P. and S. Biswal (2000), The Molecular Effects of Acrolein, Toxicol. Sciences, vol. 57, no. 1, pp. 6-15.
- ↑ Mohammad, M.K. et al. (2012), Acrolein cytotoxicity in hepatocytes involves endoplasmic reticulum stress, mitochondrial dysfunction and oxidative stress, Toxicol Appl Pharmacol, vol. 265, no. 1, pp. 73-82.
- ↑ Yamada, T. et al. (2013), A category approach to predicting the repeated-dose hepatotoxicity of allyl esters, Regulatory Toxicology and Pharmacology, vol. 65, no. 2, pp. 189–195.
- ↑ Akhtar, T. and N. Sheikh (2013), An overview of thioacetamide-induced hepatotoxicity, Toxin Reviews, vol. 32, no. 3, pp. 43-46.
- ↑ Altomonte, J. et al. (2013), Antifibrotic properties of transarterial oncolytic VSV therapy for hepatocellular carcinoma in rats with thioacetamide-induced liver fibrosis, Mol Ther, vol. 21, no. 11, pp. 2032-2042.
- ↑ Amin, Z.A. et al. (2013), Gene expression profiling reveals underlying molecular mechanism of hepatoprotective effect of Phyllanthus niruri on thioacetamide-induced hepatotoxicity in Sprague Dawley rats, BMC Complement Altern Med, vol. 5, no. 13, p. 160.
- ↑ Chilakapati, J. et al. (2005), Saturation toxicokinetics of thioacetamide: role in initiation of liver injury, Drug Metab Dispos, vol. 33, no.12, pp. 1877-1885.
- ↑ Hajovsky, H. et al. (2012), Metabolism and toxicity of thioacetamide and thioacetamide S-oxide in rat hepatocytes, Chem Res Toxicol, vol. 25, no. 9, pp. 1955-1963.
- ↑ Ide, M. et al. (2003), Emergence of different macrophage populations in hepatic fibrosis following thioacetamide-induced acute hepatocyte injury in rats, J Comp Patho, vol. 128, no. 1, pp. 41-51.
- ↑ 55.0 55.1 Ide, M. et al. (2005), Effects of gadolinium chloride (GdCl(3)) on the appearance of macrophage populations and fibrogenesis in thioacetamide-induced rat hepatic lesions, J Comp Pathol, vol. 133, no. 2-3, pp. 92-102.
- ↑ Kang, J.S. (2008), Role of CYP2E1 in thioacetamide-induced mouse hepatotoxicity, Toxicol Appl Pharmacol, vol. 228, no. 3, pp. 295-300.
- ↑ Kim, J.H. et al. (2013), Chronic vitamin C insufficiency aggravated thioacetamide-induced liver fibrosis in gulo-knockout mice, Free Radic Biol Med, vol. 67, pp. 81-90.
- ↑ Ledda-Columbano, G.M. et al. (1991), Induction of two different modes of cell death, apoptosis and necrosis, in rat liver after a single dose of thioacetamide, Am J Pathol, vol. 139, no. 5, pp. 1099-1109.
- ↑ Low, T.Y. et al. (2004), A proteomic analysis of thioacetamide-induced hepatotoxicity and cirrhosis in rat livers, Proteomics, vol. 4, no. 12, pp. 3960-3974.
- ↑ Nafees ,S. et al. (2013), Carvacrol ameliorates thioacetamide-induced hepatotoxicity by abrogation of oxidative stress, inflammation, and apoptosis in liver of Wistar rats, Hum Exp Toxicol, vol. 32, no.12, pp. 1292-1304.
- ↑ Sarma, D. et al. (2012), Covalent modification of lipids and proteins in rat hepatocytes and in vitro by thioacetamide metabolites, Chem Res Toxicol, vol. 25, no. 9, pp. 1868-1877.
- ↑ Shirai, M. et al. (2013), Thioacetamide-induced hepatocellular necrosis is attenuated in diet-induced obese mice, J Toxicol Pathol, vol. 26, no. 2, pp. 175-186.
- ↑ Staňková, P. et al. (2010), The toxic effect of thioacetamide on rat liver in vitro, Toxicol In Vitro, vol. 24, no. 8, pp. 2097-2103.
- ↑ Sun, F. et al. (2000), Evaluation of oxidative stress based on lipid hydroperoxide, vitamin C and vitamin E during apoptosis and necrosis caused by thioacetamide in rat liver, Biochim Biophys Acta, vol. 1500, no. 2, pp. 181-185.
- ↑ Waters, N.J. et al. (2005), Metabonomic deconvolution of embedded toxicity: application to thioacetamide hepato- and nephrotoxicity, Chem Res Toxicol, vol.18, no. 4, pp. 639-654.
- ↑ Cimic, A. and J. Sirintrapun (2013), Amiodarone hepatotoxicity with absent phospholipidosis and steatosis: a case report and review of amiodarone toxicity in various organs, Case Reports in Pathology, Article ID 201095. doi:10.1155/2013/201095.
- ↑ Felser, A. et al. (2013), Mechanisms of hepatocellular toxicity associated with dronedarone-a comparison to amiodarone, Toxicological Sciences, vol. 131, no. 2, pp. 480-490.
- ↑ Golli-Bennour, E.E. et al. (2012), Cytotoxicity effects of amiodarone on cultured cells, Exp Toxicol Pathol, vol. 64, no. 5, pp. 425-430.
- ↑ Isomoto, S. et al. (2004), Antiarrhythmic amiodarone mediates apoptotic cell death of hepg2 hepatoblastoma cells through the mitochondrial pathway, Acta medica Nagasakiensia, vol. 49, no. 1-2, pp. 13-17.
- ↑ Kicker, J.S. et al. (2012), Hepatotoxicity after continuous amiodarone infusion in a postoperative cardiac infant, J Pediatr Pharmacol Ther, vol. 17, no. 2, pp. 189-195.
- ↑ Lu, J. et al. (2013), Tumor necrosis factor-alpha potentiates the cytotoxicity of amiodarone in Hepa1c1c7 cells: roles of caspase activation and oxidative stress, Toxicological Sciences, vol. 131, no. 1, pp.164-178.
- ↑ Nasser .M. et al. (2013), Hyperacute drug-induced hepatitis with intravenous amiodarone: case report and review of the literature, Drug Healthc Patient Saf, vol. 5, pp. 191-198.
- ↑ Al-Ali, S.Y., I.M. Hassan and S. Sadek (2005), Ultrastructural changes in rat livers perfused in vitro and in vivo with a high dose of methotrexate, Histol Histopathol, vol. 20, no. 4, pp. 1131-1145.
- ↑ Al-Motabagani, M.A. (2006), Histological and histochemical studies on the effects of methotrexate on the liver of adult male albino rat, Int. J. Morphol;, vol. 24, no. 3, pp. 417-422.
- ↑ Belinsky, G.S. et al. (2007), The contribution of methotrexate exposure and host factors on transcriptional variance in human liver, Toxicological Sciences, vol. 97, no. 2, pp. 582–594.
- ↑ Fathi, N.H. et al. (2002), Longitudinal measurement of methotrexate liver concentrations does not correlate with liver damage, clinical efficacy, or toxicity during a 3.5 year double blind study in rheumatoid arthritis, J Rheumatol, vol. 29, no. 10, pp. 2092-2098.
- ↑ Hall, P.D. et al. (1991), Hepatotoxicity in a rat model caused by orally administered methotrexate, Hepatology, vol. 14, no. 5, pp. 906-910.
- ↑ Hytiroglou ,P. et al. (2004), The canals of hering might represent a target of methotrexate hepatic toxicity, Am J Clin Pathol, vol. 121, no. 3, pp. 324-329.
- ↑ Lindsay, K. et al. (2009), Liver fibrosis in patients with psoriasis and psoriatic arthritis on long-term, high cumulative dose methotrexate therapy, Rheumatology, vol. 48: no. 5, pp. 569–572.
- ↑ Bhadauria, S. et al. (2007), Isoniazid induces oxidative stress, mitochondrial dysfunction and apoptosis in Hep G2 cells, Cell Mol Biol (Noisy-le-grand), vol. 53, no. 1, pp. 102-114.
- ↑ Tostmann, A et. al. (2008), Isoniazid and its toxic metabolite hydrazine induce in vitro pyrazinamide toxicity, Int J Antimicrob Agents, vol. 3, no. 6, pp. 577-580.
- ↑ Schwab, C.E. and H. Tuschl (2003), In vitro studies on the toxicity of isoniazid in different cell lines, Hum Exp Toxicol, vol. 22, no. 11, pp. 607-615.
- ↑ Singh, M. et al. (2010), Studies on toxicity of antitubercular drugs namely isoniazid, rifampicin, and pyrazinamide in an in vitro model of HepG2 cell line, Med. Chem. Res, vol. 20, no. 9, pp. 1611-1615.
- ↑ George, J. et al. (2001), Dimethylnitrosamine-induced liver injury in rats: the early deposition of collagen, Toxicology , vol.156, n0. 2-3, pp. 129–138.
- ↑ George, J. (2003), Ascorbic acid concentrations in dimethylnitrosamine-induced hepatic fibrosis in rats, Clin Chim Acta, vol. 335, no. 1-2, pp. 39–47.
- ↑ Ju, H.K. et al. (2013), Investigation of metabolite alteration in dimethylnitrosamine-induced liver fibrosis by GC-MS, Bioanalysis, vol. 5, no. 1, pp. 41-51.
- ↑ Usunomena, U. et al. (2012),N-nitrosodimethylamine (NDMA), liver function enzymes, renal function parameters and oxidative stress parameters: a review, British Journal of Pharmacology and Toxicology, vol. 3, no. 4, pp. 165-176.
- ↑ Das, S.K. et al. (2010), Effects of long-term ethanol consumption on adhesion molecules in liver, Indian Journal of Experimental Biology, vol. 48, no. 4, pp. 394-401.
- ↑ Friedman, S.L. (1999), Stellate cell activation in alcoholic fibrosis - an overview, Alcohol Clin Exp Res, vol. 23, no. 5, pp. 904-910.
- ↑ Purohit, V. and D.A. Brenner (2006), Mechanisms of alcohol-induced hepatic fibrosis: A summary of the Ron Thurman symposium, Hepatology, vol. 43, no. 4, pp. 872-878.
- ↑ Siegmund, S.V. et al. (2005), Molecular mechanisms of alcohol-induced hepatic fibrosis, Dig Dis, vol. 23, no. 3-4, pp. 264-274.
- ↑ Thompson, K.J., I.H. McKillop and L.W. Schrum (2011), Targeting collagen expression in alcoholic liver disease, World J Gastroenterol, vol. 17, no. 20, pp. 2473-2481.
- ↑ Wang, J.H. et al. (2006), Role of ethanol in the regulation of hepatic stellate cell function, World J Gastroenterol, vol. 12, no. 43, pp. 6926-6932.
- ↑ Castano, G. et al. (2006), Vitamin A toxicity in a physical culturist patient: a case report and review of literature, Annals of Hepatology, vol 5, no. 4, pp. 293-295.
- ↑ Levine, P.H. et al. (2003), Stellate-cell lipidosis in liver biopsy specimens. Recognition and significance, Am J Clin Pathol, vol. 119, no. 2, pp. 254-258.
- ↑ Nollevaux, M.C. et al. (2006), Hypervitaminosis A-induced liver fibrosis: stellate cell activation and daily dose consumption, Liver Int, vol. 26, no. 2, pp. 182-186.
- ↑ Pandey, G. et al. (2010), Hepatic cell injury by ethinyl estradiol estrogen, IJPSR, vol. 1, no. 1, pp. 49-53.
- ↑ Pandey, G. et al. (2011), Experimental hepatotoxicity produced by ethinyl estradiol, Toxicol Int, vol. 18, no. 2, pp. 160-162.
- ↑ Radzikowska, E. et al.(2012), Estrogen-induced hepatotoxicity in rats, Journal of Pre-Clinical and Clinical Research, vol. 6, no. 1, pp. 10-13.
- ↑ Antherieu, S. et al, (2013), Oxidative stress plays a major role in chlorpromazine-induced cholestasis in human HepaRG cells, Hepatology, vol. 57, no. 4, pp. 1518-29.
- ↑ Parmentier, C. et al. (2013), Transcriptomic hepatotoxicity signature of chlorpromazine after short- and long-term exposure in primary human sandwich cultures, Drug Metab Dispos, vol. 41, no. 10, pp. 1835-1842.
- ↑ Wen, B. and M. Zhou (2009), Metabolic activation of the phenothiazine antipsychotics chlorpromazine and thioridazine to electrophilic iminoquinone species in human liver microsomes and recombinant P450s, Chem Biol Interact, vol. 181, no. 2, pp. 220-226.
- ↑ 103.0 103.1 103.2 Codreanu, S.G. et al. (2014), Alkylation damage by lipid electrophiles targets functional protein systems, Molecular & Cellular Proteomics, vol. 13, no. 3, pp.849–859.
- ↑ Liebler, D.C. (2008), Protein Damage by Reactive Electrophiles: Targets and Consequences, Chem Res Toxicol, vol. 21, no. 1, pp. 117-128.
- ↑ 105.0 105.1 105.2 Malhi, H. et al. (2010), Hepatocyte death: a clear and present danger, Physiol Rev, vol. 90, no. 3, pp. 1165-1194.
- ↑ 106.0 106.1 106.2 Canbay, A., S.L. Friedman and G.J. Gores (2004), Apoptosis: the nexus of liver injury and fibrosis, Hepatology, vol. 39, no. 2, pp. 273-278.
- ↑ 107.0 107.1 107.2 Orrenius, S., P. Nicotera and B. Zhivotovsky (2011), Cell death mechanisms and their implications in toxicology, Toxicol. Sci, vol. 119, no. 1, pp. 3-19.
- ↑ Jaeschke, H. (2002), Inflammation in response to hepatocellular apoptosis, Hepatology, vol. 35, no. 4, pp. 964–966.
- ↑ 109.0 109.1 Canbay, A. et al. (2002), Fas enhances fibrogenesis in the bile duct ligated mouse: a link between apoptosis and fibrosis, Gastroenterology, vol. 123, no. 4, pp. 1323-1330.
- ↑ 110.0 110.1 Canbay, A. et al. (2003), Cathepsin B inactivation attenuates hepatic injury and fibrosis during cholestasis, J Clin Invest, vol. 112, no. 2, pp. 152-159.
- ↑ Takehara, T. et al. (2004), Hepatocyte-specific disruption of Bcl-xL leads to continuous hepatocyte apoptosis and liver fibrotic responses, Gastroenterology, vol. 127, no. 4, pp. 1189-1197.
- ↑ Faubion, W.A. and G.J. Gores GJ (1999), Death receptors in liver biology and pathobiology, Hepatology, vol. 29, no. 1, pp. 1-4.
- ↑ 113.0 113.1 113.2 Canbay, A. et al. (2004), The caspase inhibitor IDN-6556 attenuates hepatic injury and fibrosis in the bile duct ligated mouse, J Pharmacol Exp Ther, vol. 308, no. 3, pp. 1191-1196.
- ↑ 114.0 114.1 114.2 114.3 114.4 114.5 Kolios, G., V. Valatas and E. Kouroumalis (2006), Role of Kupffer cells in the pathogenesis of liver disease, World J.Gastroenterol, vol. 12, no. 46, pp. 7413-7420.
- ↑ 115.0 115.1 Roberts, R.A. et al. (2007), Role of the Kupffer cell in mediating hepatic toxicity and carcinogenesis, Toxicol Sci, vol. 96, no. 1, pp. 2-15.
- ↑ Kresse, M. et al. (2005), Kupffer cell-expressed membrane-bound TNF mediates melphalan hepatotoxicity via activation of both TNF receptors, J. Immunol, vol. 175, no. 6, pp. 4076–4083.
- ↑ Andrés, D. et al. (2003), Depletion of Kupffer cell function by gadolinium chloride attenuates thioacetamide-induced hepatotoxicity. Expression of metallothionein and HSP70, Biochem. Pharmacol, vol. 66, no. 6, pp. 917–926.
- ↑ Schümann, J. et al. (2000), Importance of Kupffer cells for T-cell-dependent liver injury in mice, Am. J. Pathol, vol. 157, no, 5, pp. 1671–1683.
- ↑ 119.0 119.1 Liu, Xingjun et al. (2006), Therapeutic strategies against TGF-beta signaling pathway in hepatic fibrosis. Liver Int, vol.26, no.1, pp. 8-22.
- ↑ 120.0 120.1 120.2 Gressner , A.M. et al.(2002), Roles of TGF-β in hepatic fibrosis. Front Biosci, vol. 7, pp. 793-807.
- ↑ Cheng, K., N.Yang and R.I. Mahato (2009), TGF-beta1 gene silencing for treating liver fibrosis, Mol Pharm, vol. 6, no. 3, pp. 772–779.
- ↑ Tang, L.X. et al. (2012), Asiatic acid inhibits liver fibrosis by blocking TGF-β /Smad signaling in vivo and in vitro, PLoS One, vol. 7, no. 2, e31350.
- ↑ 123.0 123.1 Qi Z et al. (1999), Blockade of type beta transforming growth factor signaling prevents liver fibrosis and dysfunction in the rat, Proc Natl Acad Sci USA, vol. 96, no. 5, pp. 2345-2349.
- ↑ 124.0 124.1 Friedman, S.L. (2002), Hepatic Fibrosis-Role of Hepatic Stellate Cell Activation, MedGenMed, vol. 4, no. 3, pp. 27.
- ↑ Friedman, S.L. (2004), Mechanisms of disease: Mechanisms of hepatic fibrosis and therapeutic implications, Nat Clin Pract Gastroenterol Hepatol, vol. 1, no. 2, pp. 98-105.
- ↑ Anan, A. et al. (2006), Proteasome inhibition induces hepatic stellate cell apoptosis, Hepatology, vol. 43, no. 2, pp. 335-344.
- ↑ Son G. et al. (2009), Inhibition of phosphatidylinositol 3-kinase signaling in hepatic stellate cells blocks the progression of hepatic fibrosis, Hepatology, vol. 50, no. 5, pp. 1512–1523.
- ↑ Nakamura, I. et al. (2014), Brivanib attenuates hepatic fibrosis in vivo and stellate cell activation in vitro by inhibition of FGF, VEGF and PDGF signaling, PLoS One, vol. 9, no. 4, e92273.
- ↑ Lee William M. (2003), Drug- induced hepatotoxicity, N Engl J Med, vol. 349, no. 5,pp. 474-485.
- ↑ Russmann, S., G.A. Kullak-Ublick and I. Grattagliano (2009), Current concepts of mechanisms in drug-induced hepatotoxicity, Curr Med Chem, vol. 16, no. 23, pp. 3041-3053.
- ↑ Jaeschke, H. et al. (2002), Mechanisms of hepatotoxicity, Toxicological Sciences, vol. 65, no. 2, pp. 166–176.
- ↑ Mehta N and Ozick LA, (2014), Drug-Induced Hepatotoxicity. Medscape E-Medicine http://emedicine.medscape.com/article/169814-overview (accessed on 12 December 2014).
- ↑ Ramachandran, R. and S. Kakar (2009), Histological patterns in drug-induced liver disease, J Clin Pathol, vol. 62, no. 6, pp. 481-492.
- ↑ 134.0 134.1 134.2 Kershenobich Stalnikowitz, D. and A.B. Weisssbrod (2003), Liver Fibrosis and Inflammation. A Review, Annals of Hepatology, vol. 2, no. 4, pp.159-163.
- ↑ Henderson, N.C. and J.P. Iredale (2007), Liver fibrosis: cellular mechanisms of progression and resolution, Clin Sci (Lond), vol. 112, no. 5, pp. 265-280.
- ↑ Czaja, A.J. (2014), Hepatic inflammation and progressive liver fibrosis in chronic liver disease, World J Gastroenterol, vol. 20, no. 10, 2515-2532.
- ↑ 137.0 137.1 Sivakumar, P. and A.M. Das (2008), Fibrosis, chronic inflammation and new pathways for drug discovery, Inflamm Res, vol. 57, no. 9, pp. 410-418.
- ↑ Marra, F. (2002), Chemokines in liver inflammation and fibrosis, Front Biosci, vol. 7, pp. 1899-1914.
- ↑ 139.0 139.1 Parola, M. and G. Robino (2001), Oxidative stress-related molecules and liver fibrosis. J Hepatol, vol. 35, no. 2, pp. 297-306.
- ↑ 140.0 140.1 140.2 140.3 140.4 140.5 Bataller, R. and D.A. Brenner (2005), Liver Fibrosis, J.Clin. Invest, vol. 115, no. 2, pp. 209-218.
- ↑ Guo, J. and S. L. Friedman (2010),Toll-like receptor 4 signaling in liver injury and hepatic fibrogenesis, Fibrogenesis Tissue Repair, vol. 3, p. 21.
- ↑ 142.0 142.1 Parsons, C.J., M.Takashima and R.A. Rippe (2007), Molecular mechanisms of hepatic fibrogenesis. J Gastroenterol Hepatol, vol. 22, Suppl.1, pp. S79-S84.
- ↑ 143.0 143.1 143.2 Poli, G. (2000), Pathogenesis of liver fibrosis: role of oxidative stress, Mol Aspects Med, vol. 21, no. 3, pp. 49 – 98.
- ↑ El-Rigal, N.S. et al. (2013), Oxidative Stress in Liver Diseases, JPCR, vol. 5, pp. 155-164.
- ↑ Paik, Y.H. et al. (2011), The nicotinamide adenine dinucleotide phosphate oxidase (NOX) homologues NOX1 and NOX2/gp91(phox) mediate hepatic fibrosis in mice, Hepatology, vol. 53, no. 5, pp. 1730-1741.
- ↑ Sánchez-Valle, V. et al. (2012), Role of oxidative stress and molecular changes in liver fibrosis: a review, Curr Med Chem, vol. 19, no. 28, pp. 4850-4860.
- ↑ 147.0 147.1 Kisseleva, T. and Brenner, D.A. (2007), Role of hepatic stellate cells in fibrogenesis and the reversal of fibrosis, Journal of Gastroenterology and Hepatology, vol. 22, Suppl. 1; pp. S73–S78.
- ↑ 148.0 148.1 Kirkham, P. (2007), Oxidative stress and macrophage function: a failure to resolve the inflammatory response, Biochem Soc Trans, vol. 35, no. 2, pp. 284-287.
- ↑ Tanel, A. et al. (2007), Activation of the death receptor pathway of apoptosis by the aldehyde Acrolein, Free Radic Biol Med, vol. 42, no. 6, pp. 798-810.
- ↑ Winwood, P.J., and M.J. Arthur (1993), Kupffer cells: their activation and role in animal models of liver injury and human liver disease, Semin Liver Dis, vol. 13, no. 1, pp. 50-59.
- ↑ Jaeschke, H. (2011), Reactive oxygen and mechanisms of inflammatory liver injury: Present concepts, J Gastroenterol Hepatol. vol. 26, suppl. 1, pp. 173-179.
- ↑ 152.0 152.1 152.2 152.3 152.4 Li, Jing-Ting et al. (2008), Molecular mechanism of hepatic stellate cell activation and antifibrotic therapeutic strategies, J Gastroenterol, vol. 43, no. 6, pp. 419–428.
- ↑ Roth, S., K. Michel and A.M. Gressner (1998), (Latent) transforming growth factor beta in liver parenchymal cells, its injury-dependent release, and paracrine effects on rat HSCs, Hepatology, vol. 27, no. 4, pp.1003-1012.
- ↑ Kamimura, S. and H. Tsukamoto (1995), Cytokine gene expression by Kupffer cells in experimental alcoholic liver disease, Hepatology, vol. 22, no. 4, pp. 1304-1309.
- ↑ 155.0 155.1 155.2 Guo, J. and S. L. Friedman (2007), Hepatic fibrogenesis, Semin Liver Dis, vol. 27, no. 4, pp. 413-426.
- ↑ 156.0 156.1 156.2 Brenner, D.A. (2009), Molecular Pathogenesis of Liver Fibrosis, Trans Am Clin Climatol Assoc, vol. 120, pp. 361–368.
- ↑ Fujiwara, N. and K. Kobayashi (2005), Macrophages in inflammation, Curr Drug Targets Inflamm Allergy, vol. 4, no. 3, pp. 281-286.
- ↑ Reuter, S. et al. (2010), Oxidative stress, inflammation, and cancer: how are they linked? Free Radic Biol Med, vol. 49, no. 11, pp. 1603-1616.
- ↑ Williams, E.J. et al. (2000), Increased expression of connective tissue growth factor infibrotic human liver and in activated hepatic stellate cells, J Hepatol, vol. 32, no. 5, pp. 754-761.
- ↑ Kaimori, A. et al. (2007), Transforming growth factor-beta1 induces an epithelial-to-mesenchymal transition state in mouse hepatocytes in vitro, J Biol Chem, vol. 282, no. 30, pp. 22089-22101.
- ↑ 161.0 161.1 Matsuoka, M. and H. Tsukamoto, (1990), Stimulation of hepatic lipocyte collagen production by Kupffer cell-derived transforming growth factor beta: implication for a pathogenetic role in alcoholic liver fibrogenesis, Hepatology, vol. 11, no. 4, pp. 599-605.
- ↑ Benyon, R.C. and M.J. Arthur (2001), Extracellular matrix degradation and the role of stellate cells, Semin Liver Dis, vol. 21, no. 3, pp. 373-384.
- ↑ Milani, S. et al. (1994), Differential expression of matrix-metalloproteinase-1 and -2 genes in normal and fibrotic human liver, Am J Pathol, vol. 144, no. 3, pp. 528-537.
- ↑ Safadi, R. and S.L. Friedman (2002), Hepatic fibrosis--role of hepatic stellate cell activation, MedGenMed, vol 4, no. 3, p. 27.
- ↑ López-Novoa, J.M. and M.A. Nieto (2009), Inflammation and EMT: an alliance towards organ fibrosis and cancer progression, EMBO Mol Med, vol. 1. no. 6-7, pp. 303–314.
- ↑ 166.0 166.1 Pellicoro, A. et al. (2014), Liver fibrosis and repair: immune regulation of wound healing in a solid organ, Nat Rev Immunol, vol. 14, no. 3, pp. 181-194.
- ↑ Brancatelli, G. et al. (2009), Focal confluent fibrosis in cirrhotic liver: natural history studied with serial CT, AJR Am J Roentgenol, vol. 192, no. 5, pp. 1341-1347.
- ↑ Rockey, D.C. and S.L. Friedman (2006), Hepatic fibrosis and cirrhosis, Zakim and Boyer's Hepatology, 5th edition, section 1, chapter 6, pp. 87-109.
- ↑ Poynard, T., P. Bedossa and P. Opolon (1997), Natural history of liver fibrosis progression in patients with chronic hepatitis C. The OBSVIRC, METAVIR, CLINIVIR, and DOSVIRC groups, Lancet, vol. 349, no. 9055, pp. 825-832.
- ↑ Schwend, T. et al. (2008), Alkylation of adenosine deaminase and thioredoxin by acrylamide in human cell cultures, Z Naturforsch, vol. 64, no. 5-6, pp. 447-453.
- ↑ Thompson, C.A. and P.C. Burcham (2008), Protein alkylation, transcriptional responses and cytochrome c release during Acrolein toxicity in A549 cells: influence of nucleophilic culture media constituents, Toxicol In Vitro, vol. 22, no. 4, pp. 844-853.
- ↑ Bauman, J.N. et al. (2009), Can in vitro metabolism-dependent covalent binding data distinguish hepatotoxic from nonhepatotoxic drugs? An analysis using human hepatocytes and liver S-9 fraction, Chem Res Toxicol, vol. 22, no. 2, pp. 332-340.
- ↑ Bauman, J.N. et al. (2008), Comparison of the bioactivation potential of the antidepressant and hepatotoxin nefazodone with aripiprazole, a structural analog and marketed drug, Drug Metab. Dispos, vol. 36, no. 6, pp. 1016–1029.
- ↑ LeCluyse, E.L. et al. (2012), Organotypic liver culture models: meeting current challenges in toxicity testing, Crit Rev Toxicol, vol. 42, no. 6, 501-548.
- ↑ Soldatow, V.Y. et al. (2013), In vitro models for liver toxicity testing, Toxicol Res, vol. 2, no.1, pp. 23–39.
- ↑ Tukov, F.F. et al. (2006), Modeling inflammation-drug interactions in vitro: a rat Kupffer cell-hepatocyte co-culture system, Toxicol In Vitro, vol. 20, no. 8, pp. 1488-1499.
- ↑ Coulouarn, C. et al. (2012), Hepatocyte-stellate cell cross-talk in the liver engenders a permissive inflammatory microenvironment that drives progression in hepatocellular carcinoma, Cancer Res, vol. 72, no. 10, pp. 2533–2542.
- ↑ Watanabe, A. et al. (2007), Apoptotic hepatocyte DNA inhibits hepatic stellate cell chemotaxis via toll-like receptor 9, Hepatology, vol. 46, no. 6, pp. 1509-1518.
- ↑ Chu, P.S. et al. (2013), C-C motif chemokine receptor 9 positive macrophages activate hepatic stellate cells and promote liver fibrosis in mice, Hepatology, vol. 58, no. 1, pp. 337-350.
- ↑ Czaja, M.J. et al. (1989), In vitro and in vivo association of transforming growth factor-beta 1 with hepatic fibrosis, J Cell Biol, vol. 108, no. 6, pp. 2477-2482.
- ↑ Tan, A.B. et al. (2013), Cellular re- and de-programming by microenvironmental memory: why short TGF-β1 pulses can have long effects, Fibrogenesis Tissue Repair, vol. 6, no. 1, p. 12.
- ↑ Yin, C. et al. (2013), Hepatic stellate cells in liver development, regeneration, and cancer, J Clin Invest, vol. 123, no. 5, pp. 1902–1910.
- ↑ De Minicis, S. et al. (2007), Gene expression profiles during hepatic stellate cell activation in culture and in vivo, Gastroenterology, vol. 132, no. 5, pp. 1937-1946.
- ↑ Chen, C. and M. Raghunath (2009), Focus on collagen: in vitro systems to study fibrogenesis and antifibrosis state of the art, Fibrogenesis Tissue Repair, vol. 15, no. 2, p. 7.
- ↑ Rockey, D.C. et al. (1992), Rat hepatic lipocytes express smooth muscle actin upon activation in vivo and in culture, J Submicrosc Cytol Pathol, vol. 24, no. 2, pp. 193-203.
- ↑ Liu Youhua (2011), Cellular and molecular mechanisms of renal fibrosis, Nat. Rev.nephrol,vol 7, no. 12, pp. 684-696.
- ↑ Wynn, T.A. (2008), cellular and molecular mechanisms of fibrosis, J Pathol, vol. 214, no. 2, pp. 199-210.
- ↑ Chatziantoniou, Ch. and J.C. Dussaule (2005), Insights into the mechanisms of renal fibrosis: is it possible to achieve regression, Am J Physiol Renal Physiol, vol. 289, no. 2, pp. F227–F234.
- ↑ Weber, S. et al. (2010), Liver fibrosis: from animal models to mapping of human risk variants, Best Practice & Research Clinical Gastroenterology, vol. 24, no. 5, pp. 635–646.
- ↑ Iredale, J.P. (2007), Models of liver fibrosis: exploring the dynamic nature of inflammation and repair in a solid organ, J Clin Invest, vol. 117, no. 3, pp. 539-548.
- ↑ Constandinou, C., N.C. Henderson and J.P. Iredale (2005), Modelling liver fibrosis in rodents, Methods Mol Med, vol. 117, pp. 237-250.
- ↑ Tsukamoto, H., M. Matsuoka and S.W. French (1990), Experimental models of hepatic fibrosis: a review, Semin Liver Dis, vol. 10, no. 1, pp. 56-65.
- ↑ Crespo Yanguas, S. et al. (2015), Experimental models of liver fibrosis, Arch Toxicol.[Epub ahead of print] DOI 10.1007/s00204-015-1543-4.
- ↑Prestigiacomo V, Weston A, Messner S, Lampart F, Suter-Dick L, Pro-fibrotic compounds induce stellate cell activation, ECM-remodelling and Nrf2 activation in a human 3D-multicellular model of liver fibrosis, PLoS One. 2017 Jun 30;12(6):e0179995. doi: 10.1371/journal.pone.0179995. eCollection 2017. http://journals.plos.org/plosone/article?id=10.1371/journal.pone.0179995